Pseudomonas aeruginosa PA14 (BioModels MODEL2205090001): Glycerophospholipid metabolism
Organism: Pseudomonas aeruginosa UCBPP-PA14
17 reactions and 14 genes.
The model assigns no subsystems; reactions are grouped by the KEGG pathway of their KEGG reaction, so a group may be only a fragment of its pathway.

1. Glycerophosphodiester phosphodiesterase (Glycerophosphocholine), EC 3.1.4.46, 3.1.4.2
   Sn-Glycero-3-phosphocholine + H2O => Choline + Glycerol 3-phosphate + H+  (cytosol)
   Genes: PA14_25400 or PA14_34250 or PA14_63330

2. rPY00214, EC 2.7.8.24
   CDP-diacylglycerol + Choline => CMP + Lecithin + H+  (cytosol)
   Genes: PA14_14110

3. rPY00215, EC 3.1.4.4
   Lecithin + H2O => 1,2-diacyl-sn-glycerol 3-phosphate + Choline  (cytosol)
   Genes: PA14_18970

4. Glycerol-3-phosphate dehydrogenase (FAD), EC 1.1.99.5, 1.1.5.3
   Flavin adenine dinucleotide oxidized + Glycerol 3-phosphate => Dihydroxyacetone phosphate + Flavin adenine dinucleotide reduced  (cytosol)
   Genes: PA14_24950 or PA14_17930

5. sn-Glycerol-3-phosphate:NAD+ 2-oxidoreductase, EC 1.1.1.261, 1.1.1.94
   Nicotinamide adenine dinucleotide - reduced + H+ + Dihydroxyacetone phosphate => Nicotinamide adenine dinucleotide + Glycerol 3-phosphate  (cytosol)
   Genes: PA14_43640

6. Glycerophosphodiester phosphodiesterase (Glycerophosphocholine), EC 3.1.4.46, 3.1.4.2
   Sn-Glycero-3-phosphocholine + H2O => Choline + Glycerol 3-phosphate + H+  (periplasm)
   Genes: PA14_04550

7. Glycerophosphodiester phosphodiesterase (Glycerophosphoethanolamine), EC 3.1.4.46, 3.1.4.2
   Sn-Glycero-3-phosphoethanolamine + H2O => Ethanolamine + Glycerol 3-phosphate + H+  (cytosol)
   Genes: PA14_25400

8. Ethanolamine ammonia-lyase, EC 4.3.1.7
   Ethanolamine => Acetaldehyde + Ammonium  (cytosol)
   Genes: PA14_11770 and PA14_11760

9. Glycerophosphodiester phosphodiesterase (Glycerophosphoethanolamine), EC 3.1.4.46, 3.1.4.2
   Sn-Glycero-3-phosphoethanolamine + H2O => Ethanolamine + Glycerol 3-phosphate + H+  (periplasm)
   Genes: PA14_04550

10. rPY00165, EC 4.1.1.65
   H+ + ps160161 => pe160161 + CO2  (cytosol)
   Genes: PA14_65500

11. rPY00170, EC 4.1.1.65
   H+ + ps180181 => pe180181 + CO2  (cytosol)
   Genes: PA14_65500

12. rPY00184, EC 2.7.8.-
   2 pg160161 => clpn160161 + Glycerol  (cytosol)
   Genes: PA14_36690 or PA14_71220

13. cardiolipin synthase (periplasmic, n-C16:0), EC 2.7.8.-
   2 Phosphatidylglycerol (dihexadecanoyl, n-C16:0) <=> Glycerol + Cardiolipin (tetrahexadecanoyl, n-C16:0)  (cytosol)
   Genes: PA14_36690 or PA14_71220

14. cardiolipin synthase (periplasmic, n-C16:1), EC 2.7.8.-
   2 Phosphatidylglycerol (dihexadec-9-enoyl, n-C16:1) <=> Glycerol + Cardiolipin (tetrahexadec-9-enoyl, n-C16:1)  (cytosol)
   Genes: PA14_36690 or PA14_71220

15. cardiolipin synthase (periplasmic, n-C18:0), EC 2.7.8.-
   2 Phosphatidylglycerol (dioctadecanoyl, n-C18:0) <=> Glycerol + Cardiolipin (tetraoctadecanoyl, n-C18:0)  (cytosol)
   Genes: PA14_36690 or PA14_71220

16. cardiolipin synthase (periplasmic, n-C18:1), EC 2.7.8.-
   2 Phosphatidylglycerol (dioctadec-11-enoyl, n-C18:1) <=> Glycerol + Cardiolipin (tetraoctadec-11-enoyl, n-C18:1)  (cytosol)
   Genes: PA14_36690 or PA14_71220

17. rPY00183, EC 2.7.8.-
   2 pg180181 => clpn180181 + Glycerol  (cytosol)
   Genes: PA14_36690 or PA14_71220